Wnt/Beta-catenin pathway and associated ncRNAs
Noncoding RNA-Mediated Epigenetic Regulation in Hepatic Stellate Cells of Liver Fibrosis. Ruoyu Gao, et al. Noncoding RNA. 2024 Aug;10(4). PMC11357158, F5

Wnt/β-catenin pathway and associated ncRNAs. When the Wnt signaling pathway is not effectively inhibited by Dickkopf (DKK) or Wnt inhibitory protein (WIF), which interact with lipoprotein receptor-related 5/6 (LRP5/6) to disrupt LRP5/6 and Frizzled (FZD) receptor dimers, Wnt proteins are able to bind to their FZD receptors, leading to dimerization of FZD and LRP5/6 receptors. The formation of FZD/LRP heterodimers induces a conformational change in the receptors, leading to the binding of the cytoplasmic portion of FZD to disheveled (DVL) and phosphorylation of the LRP5/6 tail by GSK3. This phosphorylation event facilitates the recruitment of the scaffold protein Axin. DVL serves as a platform for enhanced interaction between Axin and the LRP5/6 tail. The interaction between Axin, LRP5/6, and DVL disrupts the Destructive Complex (DC), releasing β-catenin. Subsequently, β-catenin translocates into the nucleus, where it displaces corepressor Groucho/transducin with TCF/LEF to form a complex that mediates gene expression. The destruction complex (DC), composed of Axin, adenomatous polyposis (APC), glycogen synthase kinase 3β (GSK3β), and casein kinase 1ɑ (CK1ɑ), functions to maintain β-catenin in an inactive state through phosphorylation by CK1ɑ, facilitating GSK3β-mediated phosphorylation of β-catenin. Subsequent phosphorylation of β-catenin leads to recruitment of β-transducin repeat containing protein (β-Trcp), an E3 ubiquitin ligase that promotes ubiquitination of β-catenin for degradation. The Wnt/β-catenin pathway is also regulated by various ncRNAs

Text mining of the figure suggests these Homo sapiens genes: SNHG7, LRP5, LRP6, LNCRNA-ATB, APC, NEAT1
